Relations of Homo sapiens KARS1 in PathBank, through Pathway Commons
The pairs below are inferred automatically from reactions and complexes. Any citations are for those, not for the pair itself.

KARS1 catalyses a step that follows the step catalysed by SLC7A2.
KARS1 catalyses a step that precedes the step catalysed by ADSL; AK1; AMPD1 [PMID 1429593, 8052601, 8078941, 8188258, 8449960, 9278442 and 5 more]; APRT; ASNS; DARS1; ENPP1; EPRS1; NARS1; PRPS1L1; SEPHS2.